Caption: Metabolism involved in energy production in tumor cells and pathways involved in [1‐13C]pyruvate and [18F]FDG metabolism. Malignant cells often have high energy demands reflected in high uptake of glucose (Glc) by GLUT transporters and high conversion rates of pyruvate (Pyr) into lactate (Lac) by LDH (Warburg effect). Hyperpolarized (HP) [1‐13C]pyruvate can enter the cells via MCT transporters and is rapidly converted to HP [1‐13C]lactate, which is excreted (green pathway). Using radiolabeled [18F]FDG, a glucose analog, the uptake and subsequent phosphorylation of glucose can be estimated (red pathway)
Paper: Pyruvate‐lactate exchange and glucose uptake in human prostate cancer cell models. A study in xenografts and suspensions by hyperpolarized [1‐13C]pyruvate MRS and [18F]FDG‐PET. Frits H.A. van Heijster, et al. NMR Biomed. 2020 Oct;33(10):e4362. PMC7507209, F1
Pathway figure: Metabolism involved in energy production in tumor cells and pathways involved in [1‐13C]pyruvate and [18F]FDG metabolism
